Compound: 4-Oxocyclohex-2-ene-1-carboxylate
KEGG compound C22887

Properties:
* Formula: C7H8O3
* Exact mass: 140.0473
* Mol weight: 140.14

Reactions:
* 4-Oxocyclohexanecarboxylate + Oxygen <=> 4-Oxocyclohex-2-ene-1-carboxylate + Hydrogen peroxide (R13285, EC 1.17.3.5)
* 4-Oxocyclohex-2-ene-1-carboxylate <=> 4-Oxocyclohex-2,5-dienecarboxylate (R13325)

Pathways:
* Benzoate degradation (map00362)
* Microbial metabolism in diverse environments (map01120)

Cross-references:
* PubChem: 497620239
